# Sodium citrate
KEGG compound C13249
Also called: Trisodium citrate dihydrate

Properties:
- Formula: C6H5O7. 2H2O. 3Na
- Exact mass: 293.994
- Mol weight: 294.0996

Classification:
- Animal drugs in Japan > 96  Agents affecting metabolism > 964  Saccharide preparations and blood substitutes > 9649  Other saccharide preparations and blood substitutes

Comment:
- Same as: D01781

Cross-references:
- CAS: 6132-04-3
- PubChem: 585993
